# OapR regulon

Organism: Ralstonia eutropha H16
Source: RegPrecise 3
Regulator type: Transcription factor
Size: 2 genes in 1 operons
Method: comparative genomics reconstruction; positions are relative to the first gene's start codon

Regulated operons:
- oapT-oapD. Site: GCCTGTACGGTT-(11)-AACTGCACGGTA-(15)-GACTGTATATTT at -161 (score 14.3). Genes: oapT (H16_A0272): Omega-amino acid--pyruvate aminotransferase (EC 2.6.1.18), PLP dependent; oapD (H16_A0273): Predicted NAD-dependent succinate-semialdehyde dehydrogenase (EC 1.2.1.16).

Biological process: Gamma-aminobutyrate utilization
Regulator family: GntR/MocR
Regulator locus tag: H16_A0271
Regulog: OapR - Ralstonia
